# lolCDE

Organism: Escherichia coli K-12 MG1655
Source: RegulonDB 14.5
Location: 1175427-1178564, forward strand
Promoter sequences: the transcription start is the capital letter

Genes in order:
1. lolC (b1116): lipoprotein release complex - inner membrane subunit
2. lolD (b1117): lipoprotein release complex - ATP binding subunit
3. lolE (b1118): lipoprotein release complex - inner membrane subunit

Transcription units:
- lolC, lolD, lolE. Weak evidence.
